SNORA2C (Homo sapiens): relations recorded in Comparative Toxicogenomics Database

SNORA2C is affected by bisphenol A [PMID 30903817]; cisplatin [PMID 27392435]; doxorubicin [PMID 29803840]; silicon dioxide [PMID 34973136]; sodium arsenite [PMID 29301061]; versicolorin A [PMID 32106047].